EC 7.3.2.3: ABC-type sulfate transporter

Other names: sulfate ABC transporter; sulfate-transporting ATPase
Class: Translocases (EC 7.-.-.-) > Catalysing the translocation of inorganic anions and their chelates (EC 7.3.-.-) > Linked to the hydrolysis of a nucleoside triphosphate (EC 7.3.2.-)
Reaction catalysed:
- sulfate(out) + ATP + H2O = sulfate(in) + ADP + phosphate + H(+)
Rhea reactions: sulfate(out) + ATP + H2O = sulfate(in) + ADP + phosphate + H(+) (RHEA:10192); thiosulfate(out) + ATP + H2O = thiosulfate(in) + ADP + phosphate + H(+) (RHEA:29871)
Comments:
- An ATP-binding cassette (ABC) type transporter, characterized by the presence of two similar ATP-binding domains/proteins and two integral membrane domains/proteins.
- The enzyme from Escherichia coli can interact with either of two periplasmic binding proteins and mediates the high affinity uptake of sulfate and thiosulfate.
- May also be involved in the uptake of selenite, selenate and possibly molybdate.
- Does not undergo phosphorylation during the transport.
- Formerly EC 3.6.3.25.

Swiss-Prot proteins (68 in 64 organisms):
- Acinetobacter baylyi (strain ATCC 33305 / BD413 / ADP1): cysA (Q6F9A8)
- Agrobacterium fabrum (strain C58 / ATCC 33970) (Agrobacterium tumefaciens (strain C58)): cysA1 (Q8UH62), cysA2 (Q8UA73)
- Anthoceros angustus (Hornwort) (Anthoceros formosae): cysA (Q85A69)
- Bacillus cereus (strain ATCC 10987 / NRS 248): cysA (O31339)
- Bacillus cereus (strain ATCC 14579 / DSM 31 / CCUG 7414 / JCM 2152 / NBRC 15305 / NCIMB 9373 / NCTC 2599 / NRRL B-3711): cysA (Q81GU1)
- Bacillus subtilis (strain 168): skfE (O31427)
- Bordetella bronchiseptica (strain ATCC BAA-588 / NCTC 13252 / RB50) (Alcaligenes bronchisepticus): cysA (Q7WGW1)
- Bordetella parapertussis (strain 12822 / ATCC BAA-587 / NCTC 13253): cysA (Q7W9U5)
- Bordetella pertussis (strain Tohama I / ATCC BAA-589 / NCTC 13251): cysA (Q7VZE5)
- Bradyrhizobium diazoefficiens (strain JCM 10833 / BCRC 13528 / IAM 13628 / NBRC 14792 / USDA 110): cysA (Q89UD2)
- Brucella melitensis biotype 1 (strain ATCC 23456 / CCUG 17765 / NCTC 10094 / 16M): cysA (P63353)
- Brucella suis biovar 1 (strain 1330): cysA (P63354)
- Burkholderia cepacia (Pseudomonas cepacia): cysA (Q93DX8)
- Burkholderia mallei (strain ATCC 23344): cysA (Q62K82)
- Burkholderia pseudomallei (strain K96243): cysA (Q63TY1)
- Caulobacter vibrioides (strain ATCC 19089 / CIP 103742 / CB 15) (Caulobacter crescentus): cysA (Q9A7X1)
- Chlorella vulgaris (Green alga): cysA (P56344)
- Chromobacterium violaceum (strain ATCC 12472 / DSM 30191 / JCM 1249 / CCUG 213 / NBRC 12614 / NCIMB 9131 / NCTC 9757 / MK): cysA1 (Q7NX01), cysA2 (Q7NWX3)
- Cucumis sativus (Cucumber): CYSA (Q9G4F5)
- Escherichia coli (strain K12): cysA (P16676)
- Escherichia coli O157:H7: cysA (Q8XBJ8)
- Escherichia coli O6:H1 (strain CFT073 / ATCC 700928 / UPEC): cysA (Q8FFB3)
- Gloeobacter violaceus (strain ATCC 29082 / PCC 7421): cysA (Q7NIW1)
- Halalkalibacterium halodurans (strain ATCC BAA-125 / DSM 18197 / FERM 7344 / JCM 9153 / C-125) (Bacillus halodurans): cysA (Q9K876)
- Leptospira interrogans serogroup Icterohaemorrhagiae serovar Lai (strain 56601): cysA (Q8F6Z1)
- Leptospira interrogans serogroup Icterohaemorrhagiae serovar copenhageni (strain Fiocruz L1-130): cysA (Q72PE5)
- Mannheimia succiniciproducens (strain KCTC 0769BP / MBEL55E): cysA (Q65T42)
- Marchantia polymorpha (Common liverwort) (Marchantia aquatica): cysA (P10091)
- Mesorhizobium japonicum (strain LMG 29417 / CECT 9101 / MAFF 303099) (Mesorhizobium loti (strain MAFF 303099)): cysA (Q98K23)
- Mesostigma viride (Green alga): cysA (Q9MUN1)
- Methylococcus capsulatus (strain ATCC 33009 / NCIMB 11132 / Bath): cysA (Q609Q1)
- Mycobacterium bovis (strain ATCC BAA-935 / AF2122/97): cysA (P0A4W3)
- Mycobacterium tuberculosis (strain ATCC 25618 / H37Rv): cysA (P9WQM1)
- Mycobacterium tuberculosis (strain CDC 1551 / Oshkosh): cysA (P9WQM0)
- Mycolicibacterium paratuberculosis (strain ATCC BAA-968 / K-10) (Mycobacterium paratuberculosis): cysA (Q73XU8)
- Neisseria meningitidis serogroup A / serotype 4A (strain DSM 15465 / Z2491): cysA (Q9JUX4)
- Neisseria meningitidis serogroup B (strain ATCC BAA-335 / MC58): cysA (Q9JZW0)
- Nephroselmis olivacea (Green alga): cysA (Q9TKX3)
- Nitrosomonas europaea (strain ATCC 19718 / CIP 103999 / KCTC 2705 / NBRC 14298): cysA (Q82WT5)
- Nocardia farcinica (strain IFM 10152): cysA (Q5YZY9)
- Nostoc sp. (strain PCC 7120 / SAG 25.82 / UTEX 2576): cysA (Q8Z0H0)
- Pectobacterium atrosepticum (strain SCRI 1043 / ATCC BAA-672) (Erwinia carotovora subsp. atroseptica): cysA (Q6D201)
- Photorhabdus laumondii subsp. laumondii (strain DSM 15139 / CIP 105565 / TT01) (Photorhabdus luminescens subsp. laumondii): cysA (Q7N6Z2)
- Pseudomonas aeruginosa (strain ATCC 15692 / DSM 22644 / CIP 104116 / JCM 14847 / LMG 12228 / 1C / PRS 101 / PAO1): cysA (Q9I6L0)
- Pseudomonas putida (strain ATCC 47054 / DSM 6125 / CFBP 8728 / NCIMB 11950 / KT2440): cysA (Q88CL2)
- Pseudomonas syringae pv. tomato (strain ATCC BAA-871 / DC3000): cysA (Q88AS5)
- Ralstonia nicotianae (strain ATCC BAA-1114 / GMI1000) (Ralstonia solanacearum): cysA (Q8XZP8)
- Rhizobium meliloti (strain 1021) (Ensifer meliloti) (Sinorhizobium meliloti): cysA1 (Q92XW1), cysA2 (Q92VJ2)
- Rhodopseudomonas palustris (strain ATCC BAA-98 / CGA009): cysA (Q6NBT1)
- Salmonella typhi: cysA (Q8Z4V6)
- Salmonella typhimurium (strain LT2 / SGSC1412 / ATCC 700720): cysA (P40860)
- Shewanella oneidensis (strain ATCC 700550 / JCM 31522 / CIP 106686 / LMG 19005 / NCIMB 14063 / MR-1): cysA1 (Q8EBC3), cysA2 (Q8E8K8)
- Shigella flexneri: cysA (Q7UC29)
- Synechococcus elongatus (strain ATCC 33912 / PCC 7942 / FACHB-805) (Anacystis nidulans R2): cysA (P14788)
- Synechocystis sp. (strain ATCC 27184 / PCC 6803 / Kazusa): cysA (P74548)
- Thermosynechococcus vestitus (strain NIES-2133 / IAM M-273 / BP-1): cysA (Q8DIA0)
- Vibrio cholerae serotype O1 (strain ATCC 39315 / El Tor Inaba N16961): cysA (Q9KUI0)
- Vibrio vulnificus (strain CMCP6): cysA (Q8D653)
- Xanthomonas campestris pv. campestris (strain ATCC 33913 / DSM 3586 / NCPPB 528 / LMG 568 / P 25): cysA (Q8PC11)
- Xanthomonas citri pv. citri (strain 306): cysA (Q8PNN4)
- Xylella fastidiosa (strain 9a5c): cysA (Q9PDN2)
- Xylella fastidiosa (strain Temecula1 / ATCC 700964): cysA (Q87DT9)
- Yersinia pestis: cysA (Q8D0W8)
- Yersinia pseudotuberculosis serotype I (strain IP32953): cysA (Q668K6)
